Organism: Homo sapiens

Subunits
Eukaryotic translation initiation factor 2 subunit 1 (EIF2S1, UniProt P05198). Functions in the early steps of protein synthesis by forming a ternary complex with GTP and initiator tRNA. This complex binds to a 40S ribosomal subunit, followed by mRNA binding to form a 43S preinitiation complex. Junction of the 60S ribosomal subunit to form the 80S initiation complex is preceded by hydrolysis of the GTP bound to eIF-2 and release of an eIF-2-GDP binary complex. In order for eIF-2 to recycle and catalyze another round of initiation, the GDP bound to eIF-2 must exchange with GTP by way of a reaction catalyzed by eIF-2B
Eukaryotic translation initiation factor 2 subunit 2 (EIF2S2, UniProt P20042). eIF-2 functions in the early steps of protein synthesis by forming a ternary complex with GTP and initiator tRNA. This complex binds to a 40S ribosomal subunit, followed by mRNA binding to form a 43S preinitiation complex. Junction of the 60S ribosomal subunit to form the 80S initiation complex is preceded by hydrolysis of the GTP bound to eIF-2 and release of an eIF-2-GDP binary complex. In order for eIF-2 to recycle and catalyze another round of initiation, the GDP bound to eIF-2 must exchange with GTP by way of a reaction catalyzed by eIF-2B
Eukaryotic translation initiation factor 2 subunit 3 (EIF2S3, UniProt P41091). eIF-2 functions in the early steps of protein synthesis by forming a ternary complex with GTP and initiator tRNA. This complex binds to a 40S ribosomal subunit, followed by mRNA binding to form a 43S preinitiation complex. Junction of the 60S ribosomal subunit to form the 80S initiation complex is preceded by hydrolysis of the GTP bound to eIF-2 and release of an eIF-2-GDP binary complex. In order for eIF-2 to recycle and catalyze another round of initiation, the GDP bound to eIF-2 must exchange with GTP by way of a reaction catalyzed by eIF-2B
Interleukin enhancer-binding factor 2 (ILF2, UniProt Q12905). Appears to function predominantly as a heterodimeric complex with ILF3. This complex may regulate transcription of the IL2 gene during T-cell activation. It can also promote the formation of stable DNA-dependent protein kinase holoenzyme complexes on DNA. Essential for the efficient reshuttling of ILF3 (isoform 1 and isoform 2) into the nucleus.
Interleukin enhancer-binding factor 3 (ILF3, UniProt Q12906). May facilitate double-stranded RNA-regulated gene expression at the level of post-transcription. Can act as a translation inhibitory protein which binds to coding sequences of acid beta-glucosidase (GCase) and other mRNAs and functions at the initiation phase of GCase mRNA translation, probably by inhibiting its binding to polysomes. Can regulate protein arginine N-methyltransferase 1 activity. May regulate transcription of the IL2 gene during T-cell activation. Can promote the formation of stable DNA-dependent protein kinase holoenzyme complexes on DNA. The phosphorylated form at Thr-188 and Thr-315, in concert with EIF2AK2/PKR can inhibit vesicular stomatitis virus (VSV) replication (By similarity).
DNA-dependent protein kinase catalytic subunit (PRKDC, UniProt P78527), EC 2.7.11.1. Serine/threonine-protein kinase that acts as a molecular sensor for DNA damage. Involved in DNA nonhomologous end joining (NHEJ) required for double-strand break (DSB) repair and V(D)J recombination. Must be bound to DNA to express its catalytic properties. Promotes processing of hairpin DNA structures in V(D)J recombination by activation of the hairpin endonuclease artemis (DCLRE1C). The assembly of the DNA-PK complex at DNA ends is also required for the NHEJ ligation step. Required to protect and align broken ends of DNA. May also act as a scaffold protein to aid the localization of DNA repair proteins to the site of damage. Found at the ends of chromosomes, suggesting a further role in the maintenance of telomeric stability and the prevention of chromosomal end fusion. Also involved in modulation of transcription. Recognizes the substrate consensus sequence [ST]-Q. Phosphorylates 'Ser-139' of histone variant H2AX/H2AFX, thereby regulating DNA damage response mechanism. Phosphorylates DCLRE1C, c-Abl/ABL1, histone H1, HSPCA, c-jun/JUN, p53/TP53, PARP1, POU2F1, DHX9, SRF, XRCC1, XRCC1, XRCC4, XRCC5, XRCC6, WRN, MYC and RFA2. Can phosphorylate C1D not only in the presence of linear DNA but also in the presence of supercoiled DNA. Ability to phosphorylate TP53/p53 in the presence of supercoiled DNA is dependent on C1D
X-ray repair cross-complementing protein 5 (XRCC5, UniProt P13010), EC 3.6.4.-. Single-stranded DNA-dependent ATP-dependent helicase. Has a role in chromosome translocation. The DNA helicase II complex binds preferentially to fork-like ends of double-stranded DNA in a cell cycle-dependent manner. It works in the 3'-5' direction. Binding to DNA may be mediated by XRCC6. Involved in DNA non-homologous end joining (NHEJ) required for double-strand break repair and V(D)J recombination. The XRCC5/6 dimer acts as regulatory subunit of the DNA-dependent protein kinase complex DNA-PK by increasing the affinity of the catalytic subunit PRKDC to DNA by 100-fold. The XRCC5/6 dimer is probably involved in stabilizing broken DNA ends and bringing them together. The assembly of the DNA-PK complex to DNA ends is required for the NHEJ ligation step. In association with NAA15, the XRCC5/6 dimer binds to the osteocalcin promoter and activates osteocalcin expression. The XRCC5/6 dimer probably also acts as a 5'-deoxyribose-5-phosphate lyase (5'-dRP lyase), by catalyzing the beta-elimination of the 5' deoxyribose-5-phosphate at an abasic site near double-strand breaks. XRCC5 probably acts as the catalytic subunit of 5'-dRP activity, and allows to 'clean' the termini of abasic sites, a class of nucleotide damage commonly associated with strand breaks, before such broken ends can be joined. The XRCC5/6 dimer together with APEX1 acts as a negative regulator of transcription.
X-ray repair cross-complementing protein 6 (XRCC6, UniProt P12956), EC 3.6.4.-; 4.2.99.-. Single-stranded DNA-dependent ATP-dependent helicase. Has a role in chromosome translocation. The DNA helicase II complex binds preferentially to fork-like ends of double-stranded DNA in a cell cycle-dependent manner. It works in the 3'-5' direction. Binding to DNA may be mediated by XRCC6. Involved in DNA non-homologous end joining (NHEJ) required for double-strand break repair and V(D)J recombination. The XRCC5/6 dimer acts as regulatory subunit of the DNA-dependent protein kinase complex DNA-PK by increasing the affinity of the catalytic subunit PRKDC to DNA by 100-fold. The XRCC5/6 dimer is probably involved in stabilizing broken DNA ends and bringing them together. The assembly of the DNA-PK complex to DNA ends is required for the NHEJ ligation step. Required for osteocalcin gene expression. Probably also acts as a 5'-deoxyribose-5-phosphate lyase (5'-dRP lyase), by catalyzing the beta-elimination of the 5' deoxyribose-5-phosphate at an abasic site near double-strand breaks. 5'-dRP lyase activity allows to 'clean' the termini of abasic sites, a class of nucleotide damage commonly associated with strand breaks, before such broken ends can be joined. The XRCC5/6 dimer together with APEX1 acts as a negative regulator of transcription.

Enzyme or complex: DNA-PK-Ku-eIF2-NF90-NF45 complex